CYP51A1-AS1 (Homo sapiens): relations recorded in Comparative Toxicogenomics Database

CYP51A1-AS1 is affected by S-(1,2-dichlorovinyl)-L-cysteine [PMID 35811015]; formaldehyde [PMID 27905399]; rotenone [PMID 29955902].